Reaction: [Reduced NADPH---hemoprotein reductase] + O2 + 14alpha-Methylsteroid = [Oxidized NADPH---hemoprotein reductase] + 14alpha-Hydroxymethylsteroid + H2O
Not balanced or not checked.
Compounds:
- [Reduced NADPH---hemoprotein reductase] (MNXM728239; keggC:C03024)
- O2 (MNXM735438; chebi:15379), O2, charge 0, SMILES O=O
- 14alpha-Methylsteroid (MNXM814700; keggC:C21918), C20H34, charge 0, SMILES CC12CCCCC1CCC1C2CCC2(C)CCC[C@@]12C
- [Oxidized NADPH---hemoprotein reductase] (MNXM729103; keggC:C03161)
- 14alpha-Hydroxymethylsteroid (MNXM814702; keggC:C21920), C20H34O, charge 0, SMILES CC12CCCCC1CCC1C2CCC2(C)CCC[C@@]12CO
- H2O (WATER; mnx:WATER), H2O, charge 0, SMILES [H]O[H]

The same reaction in each source database:
- KEGG: 14alpha-Methylsteroid + [Reduced NADPH---hemoprotein reductase] + Oxygen <=> 14alpha-Hydroxymethylsteroid + [Oxidized NADPH---hemoprotein reductase] + H2O

Names: sterol 14alpha-demethylase
EC numbers: 1.14.14.154 (sterol 14alpha-demethylase)
Source identifiers: KEGG R12119
MetaNetX MNXR163655
